Source: MetaCyc pathway diagram

Processes:
1. versicolorin B => dihydrodemethylsterigmatocystin
2. SAM + dihydrodemethylsterigmatocystin => dihydrosterigmatocystin + H+ + SAH
   catalysed by: DmtA
3. SAM + dihydrosterigmatocystin => H+ + SAH + 8-O-methyldihydrosterigmatocystin
   catalysed by: OmtA
4. 2 O2 + 2 NADPH + 2 H+ + 8-O-methyldihydrosterigmatocystin => 2 NADP+ + MeOH + aflatoxin B2 + CO2 + H2O
   catalysed by: OrdA
5. 8-O-methyldihydrosterigmatocystin => aflatoxin G2

Pathway name: aflatoxins B2 and G2 biosynthesis

Identifier: PWY-5960
